LexA regulon
Geobacter lovleyi SZ, RegPrecise 3

Biological process: SOS response
Effector: DNA damage
Regulator family: LexA
Regulator locus tag: Glov_1232
Regulog: LexA - Desulfuromonadales
Regulator type: Transcription factor
Regulation mode: repressor
Size: 2 genes in 2 operons
Method: comparative genomics reconstruction; positions are relative to the first gene's start codon

Regulated operons:
- dinB. Site: GGTAGTCATTTGGTAACC at -26 (score 5.7). Genes: dinB (Glov_1070): DNA polymerase IV (EC 2.7.7.7).
- lexA. Site: GGTAGTCATATGAATACC at -9 (score 5.6). Genes: lexA (Glov_1232): SOS-response repressor and protease LexA (EC 3.4.21.88).
